Reaction catalysed:
- dihydrosanguinarine + O2 + H(+) = sanguinarine + H2O2
- dihydrochelirubine + O2 + H(+) = chelirubine + H2O2
- dihydromacarpine + O2 + H(+) = macarpine + H2O2
Rhea reactions: dihydromacarpine + O2 + H(+) = macarpine + H2O2 (RHEA:11288); dihydrosanguinarine + O2 + H(+) = sanguinarine + H2O2 (RHEA:16621); dihydrochelirubine + O2 + H(+) = chelirubine + H2O2 (RHEA:18573)

This is EC 1.5.3.12, dihydrobenzophenanthridine oxidase.
Class: Oxidoreductases (EC 1.-.-.-) > Acting on the CH-NH group of donors (EC 1.5.-.-) > With oxygen as acceptor (EC 1.5.3.-)
Comments:
- Found in higher plants.
- Produces oxidized forms of the benzophenanthridine alkaloids.
